Reaction catalysed:
- (2S,3S)-3-methyl-L-aspartate = L-glutamate
Rhea reactions: (2S,3S)-3-methyl-L-aspartate = L-glutamate (RHEA:12857)
Cofactors recorded on its proteins: adenosylcob(III)alamin (23)
Pathways recorded on its proteins:
- Amino-acid degradation; L-glutamate degradation via mesaconate pathway; acetate and pyruvate from L-glutamate (23)

Swiss-Prot proteins (23 in 12 organisms):
- Carboxydothermus hydrogenoformans (strain ATCC BAA-161 / DSM 6008 / Z-2901): glmS (Q3AFA7)
- Clostridium cochlearium: glmE (P80077), glmS (P80078)
- Clostridium tetani (strain Massachusetts / E88): glmS (Q890S0)
- Clostridium tetanomorphum: glmE (Q05509), glmS (Q05488)
- Desulfitobacterium hafniense (strain Y51): glmE (Q24SG9), glmS (Q24SG7)
- Escherichia coli O157:H7: glmE (Q8X987), glmS (P58620)
- Fusobacterium nucleatum subsp. nucleatum (strain ATCC 25586 / DSM 15643 / BCRC 10681 / CIP 101130 / JCM 8532 / KCTC 2640 / LMG 13131 / VPI 4355): glmE (Q8RHY5), glmS (Q8RHY7)
- Haloarcula marismortui (strain ATCC 43049 / DSM 3752 / JCM 8966 / VKM B-1809) (Halobacterium marismortui): glmE (Q5V466), glmS1 (Q5V467), glmS2 (Q5V3F0)
- Halobacterium salinarum (strain ATCC 700922 / JCM 11081 / NRC-1) (Halobacterium halobium): glmE (Q9HN20), glmS (Q9HN21)
- Shigella dysenteriae serotype 1 (strain Sd197): glmE (Q32IJ5), glmS (Q32IJ3)
- Treponema denticola (strain ATCC 35405 / DSM 14222 / CIP 103919 / JCM 8153 / KCTC 15104): glmE (Q73KI2), glmS (P61191)
- Yersinia enterocolitica serotype O:8 / biotype 1B (strain NCTC 13174 / 8081): glmE (A1JSN7), glmS (A1JSN5)

This is EC 5.4.99.1, methylaspartate mutase.
Other names: Beta-methylaspartate-glutamate mutase; glutamate isomerase; glutamate mutase; glutamic isomerase; glutamic mutase; methylaspartic acid mutase
Class: Isomerases (EC 5.-.-.-) > Intramolecular transferases (EC 5.4.-.-) > Transferring other groups (EC 5.4.99.-)
